3300005D01Rik (MGI:MGI:1925762)
GO-CAM causal activity model. Organism: Mus musculus.

Annotated activities:
- 3300005D01Rik acts causally upstream of or within response to wounding [expression pattern: PMID 24917243]